Type: complex
Organism: Homo sapiens

Curated causal relations that act on it:
- DMC1 (Meiotic recombination protein DMC1 homolog) up-regulates the activity of [this complex] by binding.
  Evidence (PMID 10525529; Mus musculus, spermatocyte): The eukaryotic RecA homologues RAD51 and DMC1 function in homology recognition and formation of joint-molecule recombination intermediates during yeast meiosis. We also show that mouse RAD51 and DMC1 establish protein-protein interactions with each other and with the chromosome core component COR1(SCP3) in a two-hybrid system and in vitro binding analyses. These results suggest that the formation of a multiprotein recombination complex associated with the meiotic chromosome cores is essential for the development and fulfillment of the meiotic recombination process.
- RAD51 (DNA repair protein RAD51 homolog 1) up-regulates the activity of [this complex] by binding.
  Evidence (PMID 10525529; Mus musculus, spermatocyte): The eukaryotic RecA homologues RAD51 and DMC1 function in homology recognition and formation of joint-molecule recombination intermediates during yeast meiosis. We also show that mouse RAD51 and DMC1 establish protein-protein interactions with each other and with the chromosome core component COR1(SCP3) in a two-hybrid system and in vitro binding analyses. These results suggest that the formation of a multiprotein recombination complex associated with the meiotic chromosome cores is essential for the development and fulfillment of the meiotic recombination process.
- SYCE1 (Synaptonemal complex central element protein 1) is a component of [this complex].
  Evidence (PMID 22394509; Homo sapiens): The synaptonemal complex (SC) is a proteinaceous structure of chromosome bivalents whose assembly is indispensable for the successful progression of the first meiotic division of sexually reproducing organisms. four proteins were identified that locate specifically to the CE: SYCE1, SYCE2, SYCE3 and TEX12. These three proteins (SYCP1, SYCE1 and SYCE3) are essential for synapsis initiation, as no CE-structures are formed in the absence of any of these proteins. The final step, i.e. synapsis extension over the entire length of the homologs, requires loading of both SYCE2 and TEX12. In their absence, short pieces of CE-like structures composed of SYCP1, SYCE1 and SYCE3 are formed that, however, cannot mature to a SC central region.
- SYCE2 (Synaptonemal complex central element protein 2) is a component of [this complex].
  Evidence (PMID 22394509; Homo sapiens): The synaptonemal complex (SC) is a proteinaceous structure of chromosome bivalents whose assembly is indispensable for the successful progression of the first meiotic division of sexually reproducing organisms. four proteins were identified that locate specifically to the CE: SYCE1, SYCE2, SYCE3 and TEX12. These three proteins (SYCP1, SYCE1 and SYCE3) are essential for synapsis initiation, as no CE-structures are formed in the absence of any of these proteins. The final step, i.e. synapsis extension over the entire length of the homologs, requires loading of both SYCE2 and TEX12. In their absence, short pieces of CE-like structures composed of SYCP1, SYCE1 and SYCE3 are formed that, however, cannot mature to a SC central region.
- SYCE3 (Synaptonemal complex central element protein 3) is a component of [this complex].
  Evidence (PMID 22394509; Homo sapiens): The synaptonemal complex (SC) is a proteinaceous structure of chromosome bivalents whose assembly is indispensable for the successful progression of the first meiotic division of sexually reproducing organisms. four proteins were identified that locate specifically to the CE: SYCE1, SYCE2, SYCE3 and TEX12. These three proteins (SYCP1, SYCE1 and SYCE3) are essential for synapsis initiation, as no CE-structures are formed in the absence of any of these proteins. The final step, i.e. synapsis extension over the entire length of the homologs, requires loading of both SYCE2 and TEX12. In their absence, short pieces of CE-like structures composed of SYCP1, SYCE1 and SYCE3 are formed that, however, cannot mature to a SC central region.
- SYCP1 (Synaptonemal complex protein 1) is a component of [this complex].
  Evidence (PMID 22394509; Homo sapiens): The synaptonemal complex (SC) is a proteinaceous structure of chromosome bivalents whose assembly is indispensable for the successful progression of the first meiotic division of sexually reproducing organisms. four proteins were identified that locate specifically to the CE: SYCE1, SYCE2, SYCE3 and TEX12. These three proteins (SYCP1, SYCE1 and SYCE3) are essential for synapsis initiation, as no CE-structures are formed in the absence of any of these proteins. The final step, i.e. synapsis extension over the entire length of the homologs, requires loading of both SYCE2 and TEX12. In their absence, short pieces of CE-like structures composed of SYCP1, SYCE1 and SYCE3 are formed that, however, cannot mature to a SC central region.
- SYCP2 (Synaptonemal complex protein 2) is a component of [this complex].
  Evidence (PMID 22394509; Homo sapiens): The synaptonemal complex (SC) is a proteinaceous structure of chromosome bivalents whose assembly is indispensable for the successful progression of the first meiotic division of sexually reproducing organisms. four proteins were identified that locate specifically to the CE: SYCE1, SYCE2, SYCE3 and TEX12. These three proteins (SYCP1, SYCE1 and SYCE3) are essential for synapsis initiation, as no CE-structures are formed in the absence of any of these proteins. The final step, i.e. synapsis extension over the entire length of the homologs, requires loading of both SYCE2 and TEX12. In their absence, short pieces of CE-like structures composed of SYCP1, SYCE1 and SYCE3 are formed that, however, cannot mature to a SC central region.
- SYCP3 (Synaptonemal complex protein 3) is a component of [this complex].
  Evidence (PMID 22394509; Homo sapiens): The synaptonemal complex (SC) is a proteinaceous structure of chromosome bivalents whose assembly is indispensable for the successful progression of the first meiotic division of sexually reproducing organisms. four proteins were identified that locate specifically to the CE: SYCE1, SYCE2, SYCE3 and TEX12. These three proteins (SYCP1, SYCE1 and SYCE3) are essential for synapsis initiation, as no CE-structures are formed in the absence of any of these proteins. The final step, i.e. synapsis extension over the entire length of the homologs, requires loading of both SYCE2 and TEX12. In their absence, short pieces of CE-like structures composed of SYCP1, SYCE1 and SYCE3 are formed that, however, cannot mature to a SC central region.
- TEX12 (Testis-expressed protein 12) is a component of [this complex].
  Evidence (PMID 22394509; Homo sapiens): The synaptonemal complex (SC) is a proteinaceous structure of chromosome bivalents whose assembly is indispensable for the successful progression of the first meiotic division of sexually reproducing organisms. four proteins were identified that locate specifically to the CE: SYCE1, SYCE2, SYCE3 and TEX12. These three proteins (SYCP1, SYCE1 and SYCE3) are essential for synapsis initiation, as no CE-structures are formed in the absence of any of these proteins. The final step, i.e. synapsis extension over the entire length of the homologs, requires loading of both SYCE2 and TEX12. In their absence, short pieces of CE-like structures composed of SYCP1, SYCE1 and SYCE3 are formed that, however, cannot mature to a SC central region.

Regulated entity: Synaptonemal_complex
Identifier: SIGNOR-C351
Members: SYCE3, SYCP1, SYCE2, SYCP3, SYCE1, SYCP2, TEX12